Reaction: NAD+ + Coenzyme A + Oxaloacetate <-> NADH + H+ + CO2 + Malonyl-CoA (SABIO-RK)
MetaNetX Reaction: MNXR133735

Azotobacter vinelandii: dihydrolipoyl dehydrogenase (EC 1.2.4.2 2.3.1.61 1.8.1.4), sucA (P20707), sucB (P20708), P18925, sucB (P20708). Source: Kinetic properties of the 2-oxoglutarate dehydrogenase complex from Azotobacter vinelandii. Evidence for the formation of a precatalytic complex with 2-oxoglutarate (PMID 10848975).
  - NAD+ + Coenzyme A + Oxaloacetate => CO2 + Malonyl-CoA + NADH; Vmax 1.667e-07 ± 1.667e-08 mol s^-1 g^-1, concentration(Enzyme) 0.03 to 0.07 mg/ml, concentration(NAD+) 0.0025 M, concentration(Coenzyme A) 5e-05 M, concentration(Oxaloacetate) 0.01 M